Possible Homo sapiens genes, matched automatically to the figure's text: TGFBR1, SMAD2, SMAD3, BAX, CTNNB1, LEF1
Possible Mus musculus genes, matched automatically to the figure's text: Tgfbr1, Tgfbr2, Fasl, Smad2, Smad3, Bax, Ctnnb1, Lef1

Caption: Tβ4 regulates various signaling pathways. Tβ4 ameliorates inflammatory damage by regulating NF-κB and Toll-like receptor pathways. During tissue repair, Tβ4 regulates PI3K/Akt/eNOS and Notch pathways. In addition, Tβ4 regulates TGF-β pathway to alleviate fibrosis and Wnt pathway to promote hair follicle formation. Tβ4 also regulates apoptosis pathway to inhibit apoptosis.
Paper: Progress on the Function and Application of Thymosin β4. Yuan Xing, et al. Front Endocrinol (Lausanne). 2021;12:767785. PMC8724243, F1
Pathway figure: Progress on the Function and Application of Thymosin B4
